Reaction: diphosphate + 6 H(+) + Nebramycin IV + AMP + phosphate = carbamoyl phosphate + ATP + kanamycin B + H2O
Mass and charge balanced.

The same reaction in each source database:
- KEGG: Kanamycin B + Carbamoyl phosphate + ATP + H2O <=> Nebramycin factor 4 + AMP + Diphosphate + Orthophosphate
- MetaCyc: carbamoyl phosphate + kanamycin B + ATP + H2O => 6''-O-carbamoylkanamycin B + AMP + diphosphate + phosphate + H+
- ModelSEED: H2O + ATP + Carbamoylphosphate + Bekanamycin = Phosphate + PPi + AMP + 2 H+ + Nebramycin factor 4

Names: kanamycin-B:carbamoyl-phosphate ligase (AMP,phosphate-forming); nebramycin 5' synthase
EC numbers: 6.1.2.2 (nebramycin 5' synthase)
Source identifiers: KEGG R11279, MetaCyc RXN-15287, ModelSEED rxn42643
MetaNetX MNXR114577
